Amino-acid degradation in Salmonella paratyphi B (strain ATCC BAA-1250 / SPB7)

Class: Amino-acid degradation

Member: Glutarate 2-hydroxylase, gene glaH (SPAB_03465), UniProt A9N078, EC 1.14.11.64
  glutarate + 2-oxoglutarate + O2 => (S)-2-hydroxyglutarate + succinate + CO2 [RHEA:13821]
  Cofactors: Fe(2+)
  Evidence for the pathway: by sequence model
Member: Gamma-aminobutyraldehyde dehydrogenase, gene patD (SPAB_01688), UniProt A9MYQ4, EC 1.2.1.19, 1.2.1.-
  4-aminobutanal + NAD(+) + H2O => 4-aminobutanoate + NADH + 2 H(+) [RHEA:19105]
  5-aminopentanal + NAD(+) + H2O => 5-aminopentanoate + NADH + 2 H(+) [RHEA:61632]
  Function: Catalyzes the oxidation 4-aminobutanal (gamma-aminobutyraldehyde) to 4-aminobutanoate (gamma-aminobutyrate or GABA). This is the second step in one of two pathways for putrescine degradation, where putrescine is converted into 4-aminobutanoate via 4-aminobutanal. Also functions as a 5-aminopentanal dehydrogenase in a a L-lysine degradation pathway to succinate that proceeds via cadaverine, glutarate and L-2-hydroxyglutarate.
  Evidence for the pathway: by sequence model
